Reaction catalysed:
- [Glu(-Cys)](n)-Gly + glutathione + H(+) = [Glu(-Cys)](n+1)-Gly + glycine
Rhea reactions: [Glu(-Cys)](n)-Gly + glutathione + H(+) = [Glu(-Cys)](n+1)-Gly + glycine (RHEA:17917)

Swiss-Prot proteins (8 in 5 organisms):
- Arabidopsis thaliana (Mouse-ear cress): PCS1 (Q9S7Z3), PCS2 (Q9ZWB7)
- Caenorhabditis elegans: pcs-1 (A5JYS0)
- Lotus japonicus (Lotus corniculatus var. japonicus): PCS1 (Q2TSC7), PCS2 (Q2TE74), PCS3 (Q2QKL5)
- Schizosaccharomyces pombe (strain 972 / ATCC 24843) (Fission yeast): SPAC3H1.10 (Q10075)
- Triticum aestivum (Wheat): PCS1 (Q9SWW5)

This is EC 2.3.2.15, glutathione gamma-glutamylcysteinyltransferase.
Other names: phytochelatin synthase
Class: Transferases (EC 2.-.-.-) > Acyltransferases (EC 2.3.-.-) > Aminoacyltransferases (EC 2.3.2.-)
